MNXR120230: dolichyl-phosphate beta-D-mannosyltransferase

Reaction: GDP + beta-D-mannosyl-(C55 omega-saturated dolichyl phosphate) = GDP-alpha-D-mannose + an archeal dolichol phosphate
Mass and charge balanced.
EC numbers: 2.4.1.83 (dolichyl-phosphate beta-D-mannosyltransferase)

The same reaction in each source database:
- MetaCyc RXN-16602: omega-saturated C55 dolichol phosphate + GDP-alpha-D-mannose => beta-D-mannosyl-(C55 omega-saturated dolichyl phosphate) + GDP
- ModelSEED rxn43915: H+ + GDP-mannose + omega-saturated C55 dolichol phosphate = GDP + beta-D-mannosyl-(C55 omega-saturated dolichyl phosphate)
